Organism: Rattus norvegicus
Source: CORUM 5.0

Subunits:
- Cd44
- Ezr
- Msn
- Nf2

Complex: Merlin-ERM-moesin-CD44 complex